Target: DDX23
Organism: Homo sapiens
Identifier: Q9BUQ8
Protein name: Probable ATP-dependent RNA helicase DDX23

Regulation collected from pathway and interaction resources:
FOXP3 (Forkhead box protein P3) regulates transcription of DDX23 [HTRIdb; PMID 20554955]
STAT6 (Signal transducer and activator of transcription 6) regulates transcription of DDX23 [PAZAR; PMID 21828071]
hsa-miR-21* targets the mRNA of DDX23 [miRTarBase; PMID 33311703]
Binding partners, no direction known: CD2BP2 [HINT, IntAct, SPIKE; PMID 17353931, 33961781, 35271311, 17145710]; SNRNP40 [HINT, IntAct, SPIKE; PMID 33961781, 35271311, 9774689, 17145710]; TOP1 [HINT, SPIKE; PMID 15848144, 35271311, 17145710]; WBP4 [DOMINO, SPIKE; PMID 16055720]

Intercellular roles and location: intracellular